Regulatory effect of traditional Chinese medicines on signaling pathways of process from chronic atrophic gastritis to gastric cancer
Regulatory effect of traditional Chinese medicines on signaling pathways of process from chronic atrophic gastritis to gastric cancer. Xinnan Liu, et al. Chin Herb Med. 2022 Jan;14(1):5-19. PMC9476726, F2

Interaction of key factors upstream and downstream in NF-κB signaling pathway.

Automatic matches of the figure's words to Homo sapiens gene names (unchecked): TNF, FADD, TRAF2, TRADD, TOLLIP, MYD88, ECSIT, XIAP, MT-CO2
